Pathway figure: T cell subset imbalance contribute to the pathogenesis of T2DM
Paper: Imbalance of T cell subsets: a core event that mediates the progression of T2DM and its complications. Xiang Xie, et al. Front Immunol. 2025 Nov 21;16(NA). PMC12678329, F2
Candidate Homo sapiens genes, from OCR of the figure and alias matching: CCL2, INSR, PTEN

Caption: T cell subset imbalance contribute to the pathogenesis of T2DM. (A) In the progression of T2DM, the imbalance of T cell subsets is caused by the increase of pro-inflammatory T cells, including CD8+ T cells, Th17, Th22, and Th1 cells and the decrease of anti-inflammatory T cells, including Tregs and Th2 cells. This is accompanied by elevated levels of cytokines pro-inflammatory T cells secrete, such as IFN-γ, TNF-α, GM-CSF, granzyme B, IL-21, IL-22and IL-17. Conversely, anti-inflammatory subsets are reduced, leading to decreased secretion of cytokines including IL-5, IL-4, IL-10, and TGF-β. Both IFN-γ, TNF-α, IL-17, IL-22 and IL-21 secreted by pro-inflammatory T cells and CD8+ T cells recruiting monocytes through the release of CCL2 promote pro-inflammatory M1 macrophage polarization. In contrast, M2 macrophage polarization, which depends on cytokines like IL-10, IL-4, IL-13, sFGL2 and iNKT cells, is diminished. The interaction between T cells and macrophages establishes a pro-inflammatory loop, driving the progression of T2DM. (B) Pro-inflammatory T cell subsets—Th17 cells, Th22 cells, CD8+ T cells, and Th1 cells—can directly impair insulin sensitivity through the secretion of IL-17, IL-22, TNF-α, and IFN-γ. IFN-γ activates the JAK-STAT signaling pathway, promoting SOCSs transcription. SOCSs disrupts insulin signaling by targeting IRS-1 for phosphorylation and degradation, thereby impairing PI3K/Akt pathway, downregulating GLUT4 and reduce glucose uptake. TNF-α activates MAPK, JNK, and IKK, which results in phosphorylation of the IR and IRS-1, leading to insulin resistance on glucose uptake and GLUT4 translocation. Similarly, IL-17 and IL-22 activate the MAPK pathway, causing IRS-1 phosphorylation and further impairing insulin signaling. In addition, IL-22 induces the activation of JAK1 and TYK2, promoting the translocation of STAT3 into the nucleus, impairing insulin sensitivity. (C) An increase of CD8+ cells, Th17 cells and Th1 cells also plays a role in pancreatic β-cell dysfunction by activating the JAK-STAT, JNK, p38-MAPK, NF-κB signaling pathways and promote islet inflammation through cytokines such as IFN-γ, and TNF-α. Furthermore, IFN-γ enhances the expression of MHC-I on β-cells by activating the JAK-STAT, making them more susceptible to attack by cytotoxic CD8+ T cells. CD8+ T cells secrete granzyme B, TNF-α and IFN-γ, both of which promote M1 polarization and contribute to β-cell dysfunction. In addition, the number of Th22 cells also increased. These shifts, along with decreased Tregs and Th2 cells, create a pro-inflammatory microenvironment that promotes islet inflammation
